# SLC27A6 (Long-chain fatty acid transport protein 6, Q9Y2P4), Homo sapiens

Lipid metabolism enzyme curated in SwissLipids (SLP:000001263). Curated reactions: 3.

- hexadecanoate => hexadecanoate [RHEA:45257]
- (9Z,12Z)-octadecadienoate => (9Z,12Z)-octadecadienoate [RHEA:45265]
- (9Z)-octadecenoate => (9Z)-octadecenoate [RHEA:33656]